D-threitol dehydrogenase (NAD+)
EC 1.1.1.403
Class: Oxidoreductases > Acting on the CH-OH group of donors > With NAD+ or NADP+ as acceptor
Systematic name: D-threitol:NAD+ oxidoreductase
Also called: dthD (gene name)

## Reaction
- D-threitol + NAD+ = D-erythrulose + NADH + H+

## Reactions in KEGG
- D-Threitol + NAD+ <=> D-Erythrulose + NADH + H+ (R11342)

## Substrates
- D-threitol; NAD+

## Products
- D-erythrulose; NADH; H+

## Comment
- The enzyme, characterized from the bacterium Mycobacterium smegmatis, participates in the degradation of D-threitol.

## Orthologs
- D-threitol dehydrogenase (NAD+) (dthD, K20900)

## History
- EC 1.1.1.403 created 2016

## References
- Huang H et al. A General Strategy for the Discovery of Metabolic Pathways: d-Threitol, l-Threitol, and Erythritol Utilization in Mycobacterium smegmatis. J Am Chem Soc 137:14570-3 (2015) PMID:26560079
